A lipid-related gene of Arabidopsis thaliana (LIPID MAPS Proteome Database).

GO function: 3'(2'),5'-bisphosphate nucleotidase activity (IEA)
GO process: phosphatidylinositol phosphorylation (IEA); sulfur compound metabolic process (IEA)
Domains: 3(2),5 -bisphosphate nucleotidase HAL2; Inositol monophosphatase, metal-binding site; Inositol_monophosphatase

Together, these records describe AT5G09290, Inositol monophosphatase family protein (Arabidopsis thaliana).